Left side:
- a 1-acyl-2-(8Z,11Z,14Z-eicosatrienoyl)-sn-glycero-3-phospho-(1D-myo-inositol) [1-acyl-2-(dihomo-γ-linolenoyl)-sn-glycero-3-phospho-1D-myo-inositol(1−)]: CHEBI:146286; formula C30H49O13PR, charge -1; SMILES [1*]C(=O)OC[C@H](COP(=O)([O-])O[C@@H]1[C@H](O)[C@H](O)[C@@H](O)[C@H](O)[C@H]1O)OC(=O)CCCCCC/C=C\C/C=C\C/C=C\CCCCC
- O2 [dioxygen]: CHEBI:15379; formula O2, charge 0; SMILES O=O
Right side:
- a 1-acyl-2-(15-hydroperoxy-8Z,11Z,13E-eicosatrienoyl)-sn-glycero-3-phospho-(1D-myo-inositol) [1-acyl-2-(15-HPETrE)-sn-glycero-3-phospho-1D-myo-inositol(1−)]: CHEBI:146287; formula C30H49O15PR, charge -1; SMILES [1*]C(=O)OC[C@H](COP(=O)([O-])O[C@@H]1[C@H](O)[C@H](O)[C@@H](O)[C@H](O)[C@H]1O)OC(=O)CCCCCC/C=C\C/C=C\C=C\C(CCCCC)OO
Reaction SMILES (left to right): [1*]C(=O)OC[C@H](COP(=O)([O-])O[C@@H]1[C@H](O)[C@H](O)[C@@H](O)[C@H](O)[C@H]1O)OC(=O)CCCCCC/C=C\C/C=C\C/C=C\CCCCC.O=O>>[1*]C(=O)OC[C@H](COP(=O)([O-])O[C@@H]1[C@H](O)[C@H](O)[C@@H](O)[C@H](O)[C@H]1O)OC(=O)CCCCCC/C=C\C/C=C\C=C\C(CCCCC)OO
Status: approved, chemically balanced.

Enzymes curated in Swiss-Prot (3 proteins, 3 organisms):
- Homo sapiens (Human): ALOX15B, Polyunsaturated fatty acid lipoxygenase ALOX15B (O15296; physiological direction left-to-right; experimental; PMID:27435673)
- Mus musculus (Mouse): Alox8, Polyunsaturated fatty acid lipoxygenase ALOX8 (O35936; physiological direction left-to-right; experimental; PMID:27435673)
- Rattus norvegicus (Rat): Alox15b, Polyunsaturated fatty acid lipoxygenase ALOX15B (Q8K4F2; physiological direction left-to-right; by similarity)

Literature: PMID:27435673

These participants make up RHEA:63280: a 1-acyl-2-(8Z,11Z,14Z-eicosatrienoyl)-sn-glycero-3-phospho-(1D-myo-inositol) + O2 = a 1-acyl-2-(15-hydroperoxy-8Z,11Z,13E-eicosatrienoyl)-sn-glycero-3-phospho-(1D-myo-inositol)
